RHEA:76295: cob(I)alamin + S-adenosyl-L-methionine = methylcob(III)alamin + S-adenosyl-L-homocysteine

Left side:
- cob(I)alamin [cob(I)alamin(1−)]: CHEBI:60488; formula C62H88CoN13O14P, charge -1; SMILES CC1=C2N3[C@@H]4[C@H](CC(N)=O)[C@@]2(C)CCC(=O)NC[C@@H](C)OP(=O)([O-])O[C@H]2[C@@H](O)[C@H](O[C@@H]2CO)n2c[n+](c5cc(C)c(C)cc52)[Co-4]325[N+]3=C1[C@@H](CCC(N)=O)C(C)(C)C3=CC1=[N+]2C(=C(C)C2=[N+]5[C@]4(C)[C@@](C)(CC(N)=O)[C@@H]2CCC(N)=O)[C@@](C)(CC(N)=O)[C@@H]1CCC(N)=O
- S-adenosyl-L-methionine [S-adenosyl-L-methionine zwitterion]: CHEBI:59789; formula C15H23N6O5S, charge 1; SMILES C[S+](CC[C@H]([NH3+])C(=O)[O-])C[C@H]1O[C@@H](n2cnc3c(N)ncnc32)[C@H](O)[C@@H]1O
Right side:
- methylcob(III)alamin [methylcobalamin]: CHEBI:28115; formula C63H91CoN13O14P, charge 0; SMILES CC1=C2N3[C@@H]4[C@H](CC(N)=O)[C@@]2(C)CCC(=O)NC[C@@H](C)OP(=O)([O-])O[C@H]2[C@@H](O)[C@H](O[C@@H]2CO)n2c[n+](c5cc(C)c(C)cc52)[Co-3]325(C)[N+]3=C1[C@@H](CCC(N)=O)C(C)(C)C3=CC1=[N+]2C(=C(C)C2=[N+]5[C@]4(C)[C@@](C)(CC(N)=O)[C@@H]2CCC(N)=O)[C@@](C)(CC(N)=O)[C@@H]1CCC(N)=O
- S-adenosyl-L-homocysteine [S-adenosyl-L-homocysteine zwitterion]: CHEBI:57856; formula C14H20N6O5S, charge 0; SMILES Nc1ncnc2c1ncn2[C@@H]1O[C@H](CSCC[C@H]([NH3+])C(=O)[O-])[C@@H](O)[C@H]1O
Reaction SMILES (left to right): [H][C@]12[C@H](CC(N)=O)[C@@]3(C)CCC(=O)NC[C@@H](C)OP(=O)([O-])O[C@H]4[C@@H](O)[C@H](O[C@@H]4CO)N4/C=[N+](\C5=CC(C)=C(C)C=C54)[Co-4]456N1/C3=C(/C)C1=[N+]4/C(=C\C3=[N+]5/C(=C(/C)C4=[N+]6[C@]2(C)[C@@](C)(CC(N)=O)[C@@H]4CCC(N)=O)[C@@](C)(CC(N)=O)[C@@H]3CCC(N)=O)C(C)(C)[C@@H]1CCC(N)=O.C[S+](CC[C@H]([NH3+])C(=O)[O-])C[C@H]1O[C@@H](N2C=NC3=C2N=CN=C3N)[C@H](O)[C@@H]1O>>[H][C@]12[C@H](CC(N)=O)[C@@]3(C)CCC(=O)NC[C@@H](C)OP(=O)([O-])O[C@H]4[C@@H](O)[C@H](O[C@@H]4CO)N4/C=[N+](\C5=CC(C)=C(C)C=C54)[Co-3]456(C)N1C3=C(C)C1=[N+]4/C(=C\C3=[N+]5/C(=C(/C)C4=[N+]6[C@]2(C)[C@@](C)(CC(N)=O)[C@@H]4CCC(N)=O)[C@@](C)(CC(N)=O)[C@@H]3CCC(N)=O)C(C)(C)[C@@H]1CCC(N)=O.NC1=NC=NC2=C1N=CN2[C@@H]1O[C@H](CSCC[C@H]([NH3+])C(=O)[O-])[C@@H](O)[C@H]1O
Status: approved, chemically balanced.
Cross-references: MetaCyc RXN-17200; KEGG R13182
Comment: RHEA:76295 part of RHEA:17321 RHEA:76295 part of RHEA:49128 RHEA:76295 part of RHEA:59072 RHEA:76295 part of RHEA:77227 RHEA:76295 part of RHEA:79659 RHEA:76295 part of RHEA:79663

Literature: PMID:29091410, PMID:35644181, PMID:23679096
